Organism: Homo sapiens

Ligands in cell-cell communication lists:
- CADM3 (Cell adhesion molecule 3): listed by CellChatDB v2, CellPhoneDB v5, OmniPath ligrecextra; CADM signalling; cell-cell contact; Adhesion by CADM; adhesion-adhesion

Receptor: EPB41L1
Protein name: Band 4.1-like protein 1